Effector intercrossing network under physiological condition
Signaling Molecules Involved in Lipid-Induced Pancreatic Beta-Cell Dysfunction. Shiying Shao, et al. DNA Cell Biol. 2013 Feb;32(2):41-49. PMC3557433, F1

Schematic diagram of effector intercrossing network under physiological condition. Sterol regulatory element-binding protein (SREBP)-1c is involved in multiple gene regulation, including insulin receptor substrate (IRS)-2, pancreatic and duodenal homeobox (Pdx-1), granuphilin, uncoupling protein (UCP) 2, and ion channels. Pituitary adenylate cyclase-activating polypeptide (PACAP) and silent information regulator 2 protein 1 (Sirt1) could regulate the expression of UCP2 as well. Farnesoid X receptor (FXR) upregulates the expression of Pdx-1, NeuroD1, and MafA. Forkhead box-containing protein O1 (FoxO1) is the downstream mediator of phosphatidylinositol-3 kinase (PI3K)/Akt pathway, which could modulate the activity and/or expression of Pdx-1 and BAX. N-myc downstream-regulated gene (NDRG2) (substrate of Akt) and deubiquitinating enzyme ubiquitin C-terminal hydrolase L (UCHL1) are both involved in beta-cell survival. Perilipin and adipocyte differentiation-related protein (ADFP) can regulate the triglycerides (TG) storage in beta cells. The function of ghrelin includes the activation of PI3K/Akt pathway, the nuclear exclusion of FoxO1, the reduction in cytoplasmic TG synthesis, and the downregulation of BAX, SREBP-1c, and CHOP-10. Frame in bold line, direct target of lipid stress; ⊕, enhance; ⊖, inhibit.

Automatic matches of the figure's words to Homo sapiens gene names (unchecked): SIRT1, UCP2, TG, IRS2, BAX, NDRG2, MAFA, UCHL1
